TCA, OPP in an organism that the file does not name
Subsystem of OptFlux repository model iJK849, a genome-scale metabolic model of an organism that the file does not name. It holds 1 reaction.

- suc + q <-> fum + qh2 in the mitochondrion. succinate dehydrogenase, no gene assigned.